# Frontotemporal dementia
Organism: Homo sapiens
Source: DisGeNet, disease

Members (4):
1. CHMP2B, GRN, MAPT, PSEN1